MNXR94726: 23cUMP transport via diffusion (extracellular to periplasm)

Reaction: 2',3'-cyclophospho-UMP [side 1] = 2',3'-cyclophospho-UMP [side 2]
Mass and charge balanced. Transport between compartments.

The same reaction in each source database:
- BiGG 23CUMPtex (23cUMP transport via diffusion (extracellular to periplasm)): 2',3'-Cyclic UMP [periplasm] = 2',3'-Cyclic UMP [extracellular]
- BiGG EX_23cump_e (2',3'-Cyclic UMP exchange): 2',3'-Cyclic UMP [model boundary] = 2',3'-Cyclic UMP [extracellular]
- ModelSEED rxn07928 (23cUMP transport via diffusion (extracellular to periplasm); 23CUMPtex; 23cUMP transport via diffusion): 2',3'-Cyclic UMP [inside] = 2',3'-Cyclic UMP [outside]
